dihydrodigoxin
Sus scrofa, Comparative Toxicogenomics Database, MeSH C000967

Effects on cell and tissue processes:
- [deoxynivalenol affects regulation of cellular metabolic process] which results in decreased abundance of dihydrodigoxin, in Intestinal Mucosa, Cell Line (PMID 35307453)
